Curated chemical-gene interactions, Comparative Toxicogenomics Database
Organism: Strongylocentrotus purpuratus

The compound results in increased expression of mRNA:
- ENDO16, EVE, FOXA, FOXJ1, FOXQ2, HE, HES1, HMX3, IRXA, LEFTY1, NKX2-2, NODAL, ONECUT, OTX, PAN, PROX1, SFRP1/5, SM50, SOXB1, SPAN, SPZ12-1, SUH, TBR1, TBX2, WNT10, WNT4, WNT5, WNT8 (PMID 17506889)

The compound results in decreased expression of mRNA:
- CHRD, CTNNB1, DCTN1-P150, DLX, GATAE, GSC, LOX, PAX2, PMAR1, PRDM1, SIX3, SNAIL, TBX6, TBXT, WNT16, WNT3, WNT6, WNT7B, WNT9, WNT-A (PMID 17506889)

Compound: Zinc Sulfate (MeSH D019287)
